Mouse Trim55 effect on LPS-response
Organism: Mus musculus
Type: Gene Ontology causal activity model
Gene products: Rela, Tlr4, Trim55

Activities in causal order:
1. activity of Tlr4 [author statement supported by traceable reference: PMID 29435413]
   part of: macrophage activation (part of cellular response to lipopolysaccharide (occurs in macrophage)) [PMID 29435413]
2. activity of Trim55 [direct assay: PMID 29435413]
   is causally upstream of or within, negative effect (-) step 3 (interleukin-6 production) [direct assay: PMID 29435413]
3. interleukin-6 production
   part of: macrophage activation (part of cellular response to lipopolysaccharide (occurs in macrophage)) [PMID 29435413]
4. activity of Trim55 [direct assay: PMID 29435413]
   is causally upstream of or within, negative effect (-) step 5 (macrophage migration) [direct assay: PMID 29435413]
5. macrophage migration
   part of: macrophage activation (part of cellular response to lipopolysaccharide (occurs in macrophage)) [PMID 29435413]
6. activity of Trim55 [direct assay: PMID 29435413]
   is causally upstream of, negative effect (-) step 7 (NF-kappaB p50/p65 complex DNA-binding transcription factor activity, RNA polymerase II-specific) [direct assay: PMID 29435413]
7. DNA-binding transcription factor activity, RNA polymerase II-specific, enabled by NF-kappaB p50/p65 complex (made of Rela (located in nucleus)) [author statement supported by traceable reference: PMID 29435413]
   part of: regulation of transcription by RNA polymerase II (part of macrophage activation (part of cellular response to lipopolysaccharide (occurs in macrophage))) [PMID 29435413]
Other statements:
- protein localization to nucleus (part of cellular response to lipopolysaccharide (occurs in macrophage); transports or maintains localisation of Trim55) [direct assay: PMID 29435413]